MRPL19 (SGD:S000005129)
Organism: Saccharomyces cerevisiae S288C
Type: Gene Ontology causal activity model

Annotated activities:
- MRPL19 acts in mitochondrial translation [curator inference: PMID 9151978]
- MRPL19 has structural constituent of ribosome [direct assay: PMID 9151978]
Other statements:
- MRPL19 (located in mitochondrion) [high throughput direct assay: PMID 16823961]
- MRPL19 (part of mitochondrial large ribosomal subunit) [direct assay: PMID 9151978]